fasn (ZFIN:ZDB-GENE-030131-7802)
Organism: Danio rerio
Type: Gene Ontology causal activity model

Annotated activities:
- fasn acts causally upstream of or within response to (R)-carnitine [expression pattern: PMID 28102299]